ZHANG_CHLOROPLAST-THYLAKOID_DIFF
Arabidopsis thaliana, PlantGSEA

Differentially spliced genes which were located in chloroplast thylakoid. (TableS7 PubmedID:19025653)

Collection: Literature

Genes (33):
- PSBQ-2 (photosystem II subunit Q-2)
- NPQ4 (Chlorophyll A-B binding family protein)
- LHCB4.2 (light harvesting complex photosystem II)
- GS2 (glutamine synthetase 2)
- AT5G46390 (Peptidase S41 family protein)
- ALB4 (OxaA/YidC-like membrane insertion protein)
- PAA2 (uncharacterized protein)
- AT1G06690 (NAD(P)-linked oxidoreductase superfamily protein)
- AT2G40400 (DUF399 family protein, putative (DUF399 and DUF3411))
- DEG8 (Trypsin family protein with PDZ domain-containing protein)
- PGRL1B (PGR5-like B)
- MFP1 (MAR binding filament-like protein 1)
- VAR1 (FtsH extracellular protease family)
- AT5G02160 (uncharacterized protein)
- APE1 (acclimation of photosynthesis to environment)
- CHLM (magnesium-protoporphyrin IX methyltransferase)
- DL1 (dynamin-like protein)
- PnsL1 (PsbP-like protein 2)
- AT1G51350 (ARM repeat superfamily protein)
- AT5G37360 (LOW protein: ammonium transporter 1-like protein)
- PETC (photosynthetic electron transfer C)
- PnsB5 (NAD(P)H dehydrogenase 18)
- PnsL4 (FK506-binding protein 16-2)
- DEG5 (DEGP protease 5)
- CLPP4 (CLP protease P4)
- FNR2 (ferredoxin-NADP[+]-oxidoreductase 2)
- LHCB6 (light harvesting complex photosystem II subunit 6)
- ENH1 (rubredoxin family protein)
- CA1 (carbonic anhydrase 1)
- PRK (phosphoribulokinase)
- TAPX (thylakoidal ascorbate peroxidase)
- PSAN (photosystem I reaction center subunit PSI-N, chloroplast, putative / PSI-N, putative (PSAN))
- PSAF (photosystem I subunit F)
